Drug: Oxiramide (USAN/INN)
KEGG drug D05303

[Properties]
- Formula: C25H34N2O2
- Exact mass: 394.2620
- Mol weight: 394.55

[Efficacy]
- Antiarrhythmic, Cardiac depressant

[Cross-references]
- CAS: 13958-40-2
- PubChem: 47207003
- LigandBox: D05303
- NIKKAJI: J8.467K
